EC 1.11.1.14: lignin peroxidase (BRENDA) (part 4 of 4)

BRENDA reference 764351
Organisms: Phanerodontia chrysosporium
Protein: LPOA (P06181)
Substrates and products: lignin peroxidase isozyme H8 from the white-rot fungus Phanerochaete chrysosporium (LiPH8) demonstrates a high redox potential and can efficiently catalyze the oxidation of veratryl alcohol, as well as the degradation of recalcitrant lignin
Cofactors: heme
Function: evolution (evolution of MnPs (EC 1.11.1.13) into LiPs (EC 1.11.1.1.14) parallels the removal of Mn2+ binding sites and the creation of surface tryptophan residues, which accelerates interaction with the bulky structure and oxidation of high-redox-potential substrates, such as lignin. Note that this evolution might unexpectedly result in poor acid stability of the modern LiP. Various white-rot fungi, such as Phanerochaete chrysosporium, Trametes sp., Coriolopsis byrsina, Phellinus rimosus, and Lentinus sp. possess LiP isozymes which are not stable under extremely acidic conditions (e.g. pH values lower than pH 3.0). Even though LiPs and MnPs share a similar overall structure, as both belong to members of the peroxidase family, MnPs found in fungi, such as Ceriporiopsis subvermispora and Pleurotus ostreatus, exhibit relatively higher stability under acidic pH conditions. The considerable acid stability observed could be a result of several noncovalent interactions, such as salt bridges and hydrogen bonding networks)
Variants: A55R/N156E/H239E (site-directed mutagenesis, a rationally designed variant, that demonstrates a 12.5fold increased half-life under extremely acidic conditions, 9.9fold increased catalytic efficiency toward veratryl alcohol, and a 7.8fold enhanced lignin model dimer conversion efficiency compared to those of native LiPH8. The mutant has two constructed salt bridges. See for structure: PDB ID 6A6Q. Introduction of strong ionic salt bridges based on computational design results in a LiPH8 variant with markedly improved stability, as well as higher activity under acidic pH conditions); design of active LiPH8 variants for increased stability in intensively acidic environments. Introduction of new strong salt bridges at effective locations and optimized interactions between charged residues and their environments are vital for active and stable LiP at acidic pH. Molecular dynamics (MD) simulation of the solvated structure under the desired conditions and calculating the Gibbs free energy of the variant are used for creating an acid-stable LiP variant, followed by protein X-ray crystallography
Crystal structure: purified enzyme, hanging drop vapor diffusion method, mixing of 0.001 ml of 8 mg/ml protein solution in 10 mM succinate buffer, pH 6.0, with 0.001 ml of reservoir solution containing 16% PEG 6000, and equilibration of the mixture against 0.5 ml of reservoir solution, 7 days at 20°C, X-ray diffraction structure determination and analysis at 1.67 A resolution, modeling
Application: degradation (LiPH8 showing high acid stability will be a crucial player in biomass valorization using selective depolymerization of lignin)
Names used: lignin peroxidase isozyme H8; LiPH8

Pham, L.T.M.; Deng, K.; Northen, T.R.; Singer, S.W.; Adams, P.D.; Simmons, B.A.; Sale, K.L. Experimental and theoretical insights into the effects of pH on catalysis of bond-cleavage by the lignin peroxidase isozyme H8 from Phanerochaete chrysosporium (2021), Biotechnol. Biofuels, 14, 108 .
Organisms: Phanerodontia chrysosporium
Protein: LPOA (P06181)
Reaction and mechanism: 2 (3,4-dimethoxyphenyl)methanol + H2O2 = 2 (3,4-dimethoxyphenyl)methanol radical + 2 H2O (proposed routes to bond-cleavage through a pre-protonation mechanism and an oxidation route and their respective protonated intermediates, reaction mechanism and pH-dependence, overview)
Natural substrates and products: selective and efficient lignin peroxidase isozyme H8 catalyzed depolymerization of the phenolic lignin dimer
Substrates and products: 2 veratryl alcohol + H2O2 -> 2 veratryl aldehyde + 2 H2O; catalysis of degradation of the dimer to products by an acid-stabilized variant of lignin peroxidase isozyme H8 increases from 38.4% at pH 5.0 to 92.5% at pH 2.6. At pH 2.6, the observed product distribution results from 65.5% beta-O-4' ether bond cleavage, 27.0% Calpha-C1 carbon bond cleavage, and 3.6% Calpha-oxidation as by-product. Enzyme LiPH8 catalyzes the oxidative cleavage of both beta-O-4' ether and C-C bonds in aryl ether dimers and catalyzes breaking of beta-O-4' ether, C-C, and C-H bonds in trimeric lignin model compounds. The distribution of products is pH-dependent. Study catalysis of bond cleavage events in a phenolic lignin dimer by quantitative analysis of product formation during LiPH8-catalyzed degradation of a GGE model compound (GGE-NIMS compound) using nanostructure-initiator mass spectrometry. Low pH conditions drive reaction equilibrium toward the favorable formation of the active cationic radical intermediate. The cationic radical intermediate formed from LiPH8/H2O2-catalyzed 1-electron oxidation of GGE dimer is capable of undergoing a variety of reactions such as side-chain oxidation, C-C bond, and beta-O-4' ether bond cleavage. The intermediates are predicted from a heterolytic bond cleavage reaction mechanism when the first step 1-electron oxidation takes place at lower redox potential-Ring A. The deprotonation of the short-lived cationic radical results in the formation of the phenoxy radical which sequentially cleaved into fragments. Protonation of hydroxyl group under acidic conditions is a key step in bond-cleavage pathways
Function: physiological function (lignin peroxidases catalyze a variety of reactions, resulting in cleavage of both beta-O-4' ether bonds and C-C bonds in lignin, both of which are essential for depolymerizing lignin into fragments amendable to biological or chemical upgrading to valuable products. The pH is a key driving force for selective and efficient lignin peroxidase isozyme H8 catalyzed depolymerization of the phenolic lignin dimer)
Variants: A55R/N156E/H239E (site-directed mutagenesis the triple mutant of LiPH8 with 2 additional saltbridges on the solvent-exposed regions shows excellent stability and oxidation activity under extremely acidic conditions down to pH 2.6. The stabilized mutant shows higher activity levels at all three pH levels tested, as compared to wild-type, with the highest activity at pH 2.6. Increased conversion of lignin dimer, convertion of 96.1% and 45.3% of the dimer at pH 2.6 and pH 5.0, respectively); engineering of lignin peroxidase isozyme H8 and other enzymes involved in lignin depolymerization including targeting stability at low pH. Catalysis of degradation of the dimer to products by an acid-stabilized variant of lignin peroxidase isozyme H8 increases from 38.4% at pH 5.0 to 92.5% at pH 2.6. At pH 2.6, the observed product distribution results from 65.5% beta-O-4' ether bond cleavage, 27.0% Calpha-C1 carbon bond cleavage, and 3.6% Calpha-oxidation as by-product
pH optimum: 3 (the enzyme catalzes veratryl alcohol and non-phenolic lignin dimer oxidation with a pH optimum of 3.0)
pH range: high activity of veratryl alcohol oxidation at pH 2.6-5.0. The pH is a key driving force for selective and efficient lignin peroxidase isozyme H8 catalyzed depolymerization of the phenolic lignin dimer. Low pH conditions drive reaction equilibrium toward the favorable formation of the active cationic radical intermediate
Names used: diarylpropane peroxidase (UniProt); lignin peroxidase isozyme H8; ligninase H8 (UniProt); LiPH8; LPOA

Khatoon, N.; Jamal, A.; Ali, M.I. Lignin peroxidase isoenzyme a novel approach to biodegrade the toxic synthetic polymer waste (2019), Environ. Technol., 40, 1366-1375 .
Organisms: Phanerodontia chrysosporium, Phanerodontia chrysosporium NK-1
Protein: isolation from a contaminated site that has the waste plastic and wood material in bulk and where the waste materials had been dumped for a long time. Four different fungal colonies, named as Nk-1, Nk-2, Nk-3, and Nk-4, are isolated and purified from the sample [Phanerodontia chrysosporium, Phanerodontia chrysosporium NK-1]
Natural substrates and products: 2 veratryl alcohol + H2O2 -> 2 veratryl aldehyde + 2 H2O [Phanerodontia chrysosporium, Phanerodontia chrysosporium NK-1]
Substrates and products: partially purified lignin peroxidase is used for the degradation of polyvinyl chloride (PVC) films, a significant reduction in the weight of PVC film is observed (31%), measurement of CO2 as reaction product. FTIR spectra of the enzyme-treated plastic film reveal structural changes in the chemical composition, indicating a specific peak at 2943/cm that correspond to alkenyl C-H stretch. Deterioration on the surface of PVC films is confirmed by scanning electron microscopy tracked through activity assay for the lignin peroxidase [Phanerodontia chrysosporium, Phanerodontia chrysosporium NK-1]
Cofactors: heme [Phanerodontia chrysosporium]
Function: physiological function (Phanerochaete chrysosporium strain NK-1 is able to use polyvinyl chloride (PVC) as the sole source of carbon and energy, and this degradation of the polymer is mainly facilitated by the production of peroxidases. Thus, the enzyme production is considered as the function of cellular growth. Extracellular lignin peroxidases from Phanerocheate chrysosporium play a significant role in the degradation of complex polymeric compounds like PVC) [Phanerodontia chrysosporium]
Localisation: extracellular [Phanerodontia chrysosporium]
Source tissue: the isolated sample from waste and contaminated soli is grown on a seaboard dextrose agar medium. Four different fungal colonies, named as Nk-1, Nk-2, Nk-3, and Nk-4, are isolated and purified from the sample. The maximum enzyme production occurs at a temperature 25°C, pH 5.0 in the 4th week of the incubation period with fungal strain, optimization of enzyme production method, overview. Phanerochaete chrysosporium strain NK-1 is able to use PVC as the sole source of carbon and energy [Phanerodontia chrysosporium]
Variants: fungal metabolites are playing an immense role in developing various sustainable waste treatment processes. Production and characterization of a fungal lignin peroxidase with a potential to degrade polyvinyl chloride, method optimization, overview [Phanerodontia chrysosporium]
Subunits: x * 46000, SDS-PAGE [Phanerodontia chrysosporium]
pH optimum: 5 [Phanerodontia chrysosporium]
pH range: 3-9 (activity range, optimal activity at pH 5.0, almost inactive at pH 11.0) [Phanerodontia chrysosporium]
Temperature optimum: 25 °C (assay at) [Phanerodontia chrysosporium]
Temperature range: 10-30 °C (enzyme activity increases as the temperature increases from 10°C to 30°C in vivo. Further increase in temperature results in an obvious decrease in the amount of enzyme production by the fungal strain) [Phanerodontia chrysosporium]
pH stability: lignin peroxidase is very stable over a broad range of pH [Phanerodontia chrysosporium]
Cloning: enzyme cloning from strain NK-1, phylogenetic analysis [Phanerodontia chrysosporium]
Purification: extracellular enzyme partially from strain NK-1 by ammonium sulfate fractionation and gel filtration [Phanerodontia chrysosporium]
Application: degradation (the enzyme can be used for PVC films biodegradation. Fungal metabolites are playing an immense role in developing various sustainable waste treatment processes. Production and characterization of a fungal lignin peroxidase with a potential to degrade polyvinyl chloride, method optimization, overview) [Phanerodontia chrysosporium]
Names used: fungal lignin peroxidase [Phanerodontia chrysosporium]

Biko, O.; Viljoen-Bloom, M.; van Zyl, W. Microbial lignin peroxidases applications, production challenges and future perspectives (2020), Enzyme Microb. Technol., 141, 109669 .
Organisms: Phanerodontia chrysosporium
Protein: D1M7B6 (isozyme LiPH8; strains of Phanerochaete chrysosporium have multiple LiP-encoding genes and secrete the enzyme as numerous isozymes (H1, H2, H6, H7, H8 and H10))
Reaction and mechanism: 2 (3,4-dimethoxyphenyl)methanol + H2O2 = 2 (3,4-dimethoxyphenyl)methanol radical + 2 H2O (catalytic mechanism of LiP on the oxidation of phenolic substrates (AH) and LiP is protected from suicidal inactivation by veratryl alcohol cation radicals)
Natural substrates and products: 2 veratryl alcohol + H2O2 -> 2 veratryl aldehyde + 2 H2O
Cofactors: heme (the heme residue in LiP is embedded between the proximal and distal domains located in the interior part of the protein)
Function: lignin peroxidases have a narrower heme access cavity than classical peroxidases, such as HRP and the low-redox potential fungal Coprinus cinerea peroxidase (CiP), which limits the interaction of the heme residue with some substrates and the oxidation thereof; physiological function (in native producers, LiP is secreted with veratryl alcohol (VA, 3,4-dimethoxybenzyl alcohol), a natural phenolic substrate of LiP that acts as a small diffusible redox mediator for the conversion of inaccessible substrates)
Localisation: extracellular (the enzyme is secreted. Isozyme H8 is an extracellular globular glycoprotein)
Post-translational modification: glycoprotein (isozyme H8 is an extracellular globular glycoprotein. The enzyme is N- and O-glycosylated to protect it against proteolytic degradation)
pH optimum: lignin peroxidases have low optimum pH of 3.0-4.5 and theoretical pIs of 3.3-4.7, depending on the isozyme
pI: lignin peroxidases have low optimum pH of 3.0-4.5 and theoretical pIs of 3.3-4.7, depending on the isozyme
Application: biofuel production (the use of LiP may provide a cost-effective, efficient and greener route for the transformation of biomass into second-generation (2 G) biofuels. Lignin depolymerization is an important step in producing 2 G biofuels and other green chemicals as lignin protects cellulose and hemicellulose against the enzymes required to hydrolyse it to fermentable sugars); degradation (the partially purified LiP is able to degrade toxic synthetic polymer polyvinyl chloride (PVC) films, resulting in a 31% weight reduction of the films. LiP can effectively transform an endocrine disruptive hormone known as 17beta-estradiol (E2), which is considered a pollutant once released into the environment. Veratryl alcohol facilitates the enhanced removal and transformation of E2 by LiP and can perhaps also remove other closely related endocrine-disrupting impurities); lignin peroxidase has a broad spectrum of potential industrial and biotechnological applications attributed by its non-specific catalytic mechanism towards a variety of substrates. The use of LiP may provide a cost-effective, efficient and greener route for the transformation of biomass into second-generation (2 G) biofuels and other high-value green biochemicals, and thus effectively improve the economics of biorefineries. This biocatalyst can be applied in diverse industries such as pulp and paper mills, biofuels, food and feed, pharmaceuticals and also serve as a bioremediation agent, overview
Names used: diarylpropane peroxidase; ligninase I; LIP; LiPH8; microbial lignin peroxidase

Son, H.; Seo, H.; Han, S.; Kim, S.M.; Pham, L.T.M.; Khan, M.F.; Sung, H.J.; Kang, S.H.; Kim, K.J.; Kim, Y.H. Extra disulfide and ionic salt bridge improves the thermostability of lignin peroxidase H8 under acidic condition (2021), Enzyme Microb. Technol., 148, 109803 .
Organisms: Phanerodontia chrysosporium
Protein: LPOA (P06181)
Cofactors: heme
Variants: improving the thermostability of LiP in acidic environments is required for effective lignin depolymerization in practical applications; S49C/A67C/H239E (site-directed mutagenesis, improved thermostability of the synthetic LiPH8 variant (PDB ID 6ISS) capable of strengthening the helix-loop interactions under acidic conditions. The mutant retains excellent thermostability at pH 2.5 with a 10fold increase in t1/2 (2.52 h at 25°C) compared with that of the wild-type enzyme. The recombinant LiPH8 variant is the only unique lignin peroxidase containing five disulfide bridges, and the helix-loop interactions of the synthetic disulfide bridge and ionic salt bridge in its structure are responsible for stabilizing the Ca2+-binding region and heme environment, resulting in an increase in overall structural resistance against acidic conditions)
Thermal stability: an extra disulfide and ionic salt bridge improves the thermostability of lignin peroxidase H8 under acidic condition. Native LiP under mild conditions with half-life (t1/2) of 8.2 days at pH 6.0 exhibits a marked decline in thermostability under acidic conditions with t1/2 of only 14 min at pH 2.5
Names used: lignin peroxidase; lignin peroxidase H8; LIP; LiPH8

Houtman, C.J.; Maligaspe, E.; Hunt, C.G.; Fernandez-Fueyo, E.; Martinez, A.T.; Hammel, K.E. Fungal lignin peroxidase does not produce the veratryl alcohol cation radical as a diffusible ligninolytic oxidant (2018), J. Biol. Chem., 293, 4702-4712 .
Organisms: Phanerodontia chrysosporium
Protein: LPOA (P06181) (isozyme LPOA)
Natural substrates and products: 2 veratryl alcohol + H2O2 -> 2 veratryl aldehyde + 2 H2O
Substrates and products: 4-methoxymandelic acid + veratryl alcohol -> ?; the fungal lignin peroxidase does not produce the veratryl alcohol cation radical as a diffusible ligninolytic oxidant. Reaction-diffusion model and solution-phase model, overview. The oxidation of veratryl alcohol (VA) by the enzyme in air at physiological pH 4.5 consumes O2 and produces about 1.1 veratraldehyde per H2O2 supplied. This finding suggests that some VAx02cation radical may escape oxidation at the enzyme's active site, hydrolyzing instead to give benzylic radicals that rapidly add O2. The resulting alpha-hydroxyperoxyl radicals would in turn eliminate the H2O2 precursor HO2 radical, thus accounting for the enhancement in veratraldehyde yield. VA is required for the enzyme to oxidize 4-methoxymandelic acid, which quenches the ESR signal of the VA produced, and veratraldehyde production during these reactions occurs only after all of the 4-methoxymandelic acid has been consumed. Moreover, the rate of 4-methoxymandelic acid oxidation by the enzyme exhibits saturation kinetics as the concentration of VA is increased. Enzymatic oxidations of dye-functionalized beads
Cofactors: heme
Metals and ions: Ca2+ (required)
Function: evolution (isozyme lignin peroxidase A, LPA, is the major isozyme of the LP H8 family); physiological function (peroxidases are considered essential agents of lignin degradation by white-rot basidiomycetes. Low-molecularweight oxidants likely have a primary role in lignin breakdown because many of these fungi delignify wood before its porosity has sufficiently increased for enzymes to infiltrate. It has been proposed that lignin peroxidases fulfill this role by oxidizing the secreted fungal metabolite veratryl alcohol to its aryl cation radical, releasing it to act as a one-electron lignin oxidant within woody plant cell walls, but the fungal lignin peroxidase does not produce the veratryl alcohol cation radical as a diffusible ligninolytic oxidant. Isozyme LPA releases insignificant quantities of VA cation radical, and a different mechanism produces small ligninolytic oxidants during white rot)
Subunits: x * 42000, SDS-PAGE
pH optimum: 4.5 (assay at)
Temperature optimum: 22 °C (assay at room temperature)
Cloning: gene LPOA, recombinant expression of the codon-optimized gene in Escherichia coli strain W3110. The cloned expression vector pFLAG1 and the resulting plasmid pFLAG1-Y00262 are directly used for expression, Escherichia coli strain DH5x02alpha is used for plasmid propagation. The apoenzyme accumulates in inclusion bodies
Purification: active solubilized recombinant enzyme expressed from Escherichia coli strain W3110 is purified by anion exchange chromatography using a 0-300 mM NaCl gradient (20 min, 2 ml/min flow rate) in 10 mM sodium tartrate, pH 5.5, containing 1 mM CaCl2
Renaturation: recombinant apoenzyme from inclusion bodies after expression in Escherichia coli strain W3110 by solubilization with 8 M urea. Subsequent in vitro refolding of the enzyme LP is performed using 2.1 M urea, 5 mM Ca2+, 0.01 mM hemin, 0.7 mM oxidized glutathione, 0.1 mM dithiothreitol, and 0.2 mg/ml protein, at pH 8.0
Names used: fungal lignin peroxidase; ligninase H8 (UniProt); LPA; LPOA (UniProt)

Zhang, Z.; Wang, J.; Fan, Y.; Liu, L.; Shun, Q.; Shi, W.; Liu, X.; Wang, F. The synergistic effect of lignin peroxidase and cellulase in Aspergillus oryzae solid-state fermentation substrate on enzyme-catalyzed oxidative degradation of lignin (2019), J. Chem. Technol. Biotechnol., 94, 1480-1487 .
Organisms: Aspergillus oryzae, Aspergillus oryzae CGMCC5992
Natural substrates and products: 2 veratryl alcohol + H2O2 -> 2 veratryl aldehyde + 2 H2O [Aspergillus oryzae, Aspergillus oryzae CGMCC5992]
Substrates and products: the maximal yield of total reducing sugar (Ytrs) by synergistic effect analysis between LiP and three enzyme components of cellulase (endo-beta-1,4-glucanase, exo-beta-1,4-glucanase and beta-glucosidase), oxidation and degradation of lignin, overview [Aspergillus oryzae, Aspergillus oryzae CGMCC5992]
Cofactors: heme [Aspergillus oryzae]
KM: Michaelis-Menten analogous model is applied to fit experimental data of lignin oxidative degradation. The apparent Michaelis constant of purified LiP product (3.02 mg/ml) is lower than that of the crude LiP solution (4.74 mg/ml), and the apparent maximum reaction rate of the purified LiP product (1.15mg/ml/h) is higher than that of the crude LiP solution (0.86 mg/ml/h). The maximum Ytrs (49.8%) is obtained when the beta-glucosidase activity is 0. The activities of LiP, endo-beta-1,4-glucanase and exo-beta-1,4-glucanase are 10.77, 3.360 and 3.427 U/ml (3:1:1), respectively. The components and structure of the substrate is extremely different before and after synergistic action under optimal conditions. Comparison of kinetic parameters between crude enzyme solution and purified product, detailed overview [Aspergillus oryzae]
Function: physiological function (synergistic effect of lignin peroxidase and cellulase in Aspergillus oryzae solid-state fermentation substrate on enzyme-catalyzed oxidative degradation of lignin. beta-Glucosidase is the key enzyme that inhibits the oxidative degradation of lignin. The results lay the foundation for screening and optimizing fermentation process conditions of the LiP strain, and improving the efficiency of enzyme-catalyzed oxidative degradation of lignin) [Aspergillus oryzae]
Localisation: extracellular [Aspergillus oryzae]
Source tissue: solid-state fermentation [Aspergillus oryzae]
pH optimum: 6 [Aspergillus oryzae]
Temperature optimum: 35 °C [Aspergillus oryzae]
Purification: extracellular native enzyme by ultrafiltration and anion exchange chromatography, followed by ultrafiltration and gel filtration [Aspergillus oryzae]
Names used: LIP [Aspergillus oryzae]

Fan, Y.; Zhang, Z.; Wang, F.; Li, J.; Hu, K.; Du, Z. Lignin degradation in corn stover catalyzed by lignin peroxidase from Aspergillus oryzae broth Effects of conditions on the kinetics (2019), Renewable Energy, 130, 32-40 .
Organisms: Aspergillus oryzae, Aspergillus oryzae CGMCC5992
Natural substrates and products: 2 veratryl alcohol + H2O2 -> 2 veratryl aldehyde + 2 H2O [Aspergillus oryzae, Aspergillus oryzae CGMCC5992]; oxidation degradation reaction of lignin in the corn stover (CS) is catalyzed by LiP from Aspergillus oryzae, optimization of a biodegradation process, overview [Aspergillus oryzae, Aspergillus oryzae CGMCC5992]
Substrates and products: LiP uses H2O2 to catalyze one-electron oxidation of chemicals to free radicals. Hydrogen peroxide oxidizes the heme-LiP by two electrons to LiP I, a ferryl (Fe(IV)) n-porphyrin cation radical of LiP. A substrate molecule can then be oxidized by one electron to a radical, and LiP I is reduced by one electron to LiP II. A subsequent oxidation of another substrate molecule by LiP II returns the LiP to its ferric resting state. The presence of excess H2O2 or slow reduction of LiP II to resting state may lead to the oxidation of LiP II to LiP III, an inactivated enzyme form. This is called LiP cycle. Optimization of enzyme activity measurement and assay condition, overview. The optimum combination of parameters for the maximum is as follows, including pretreatment temperature of 120°C, pretreatment time of 5 min, reaction temperature of 30°C, enzyme amount of 3.75 U/100 ml, 50 mM sodium lactate-hydrochloric acid buffer of pH 1.5, H2O2 concentration of 20 mM and H2O2 amount of 1 ml [Aspergillus oryzae, Aspergillus oryzae CGMCC5992]
Cofactors: heme [Aspergillus oryzae]
KM: Michaelis-Menten kinetics. The Michaelis-Menten (MM) analogous model suitable for oxidation degradation reaction of lignin containing two parameters, including the apparent maximum rate (ma,max) and apparent Michael constant (ka,m), is deduced. The oxidation degradation of lignin in lignocellullosic biomass in a dilute solution system follows the MM analogous model [Aspergillus oryzae]
Localisation: extracellular [Aspergillus oryzae]
pH optimum: 2.5 (assay at) [Aspergillus oryzae]
Temperature optimum: 30 °C (assay at) [Aspergillus oryzae]
Names used: LIP [Aspergillus oryzae]

Sadaqat, B.; Khatoon, N.; Malik, A.Y.; Jamal, A.; Farooq, U.; Ali, M.I.; He, H.; Liu, F.J.; Guo, H.; Urynowicz, M.; Wang, Q.; Huang, Z. Enzymatic decolorization of melanin by lignin peroxidase from Phanerochaete chrysosporium (2020), Sci. Rep., 10, 20240 .
Organisms: Phanerodontia chrysosporium, Phanerodontia chrysosporium NK-1
Protein: isolated from a forest soil [Phanerodontia chrysosporium, Phanerodontia chrysosporium NK-1]
Substrates and products: melanin + H2O2 -> ? (pH 3, 40 °C, 15 IU/ml, and 10 h incubation are the optimal conditions for the degradation of the melanin. The use of the mediator veratryl alcohol is effective to enhance the efficacy of the melanin degradation, with up to 92% decolorization, method evaluation and optimization, overview) [Phanerodontia chrysosporium, Phanerodontia chrysosporium NK-1]
Cofactors: heme [Phanerodontia chrysosporium]
Activators (+): veratryl alcohol (the mediator is effective to enhance the efficacy of the melanin degradation) [Phanerodontia chrysosporium]
Function: physiological function (the enzyme catalyzes decolorization in the presence or in the absence of the mediator veratryl alcohol) [Phanerodontia chrysosporium]
Localisation: extracellular [Phanerodontia chrysosporium]
pH optimum: 3 (with substrate melanin) [Phanerodontia chrysosporium]
pH range: 2-6 (activity range) [Phanerodontia chrysosporium]
Temperature optimum: 40 °C (with substrate melanin) [Phanerodontia chrysosporium]
Temperature range: 20-60 °C (activity range) [Phanerodontia chrysosporium]

Ecker, J.; Fueloep, L. Lignin peroxidase ligand access channel dysfunction in the presence of atrazine (2018), Sci. Rep., 8, 5989 .
Organisms: Phanerodontia chrysosporium
Cofactors: heme
Metals and ions: Ca2+ (each subunit of the homodimeric enzyme contains two Ca2+ ion binding sites)
Function: lignin peroxidase is unable to degrade atrazine, analysis of the connection between the structural and dynamical properties of the enzyme and its incapability to degrade atrazine, protein-ligand docking and molecular dynamics study, three-dimensional modeling of the lignin peroxidase-atrazine complex, overview. Atrazine has no access to heme edge due to the electric charges of the delocalized S-triazine ring. The detected phenomenon suggests that the small size of the ligands only is not a sufficient condition to access the active site. Their physicochemical properties also influence the structural behaviour of the channel. The lignin peroxidase can directly oxidize lignin in the partially degraded plant cell walls cannot be excluded. Lignin peroxidase has a so-called ligand access channel which allows direct interaction between the substrate and the heme. Residues His82, Ile85, Glu146, Phe148, Asp183, Val184 and Gln222 are located in this channel. The channel is sterically restricted and does not allow access to large bulky (lignin) substrates. The enzyme's natural substrate, veratrol, can easily approach heme through the ligand access channel. Based on the results of protein-ligand docking, atrazine can find an energetically favourable position in the environment of the ligand channel residues, although, the mathematical probability of the formation of these complexes is not significant (10%, 16% and 53% frequency values at three different temperatures)
Subunits: homodimer
Names used: lignin peroxidase